MNXR200865: reaction in the MetaNetX namespace

Reaction: acetate + tyramine = N-acetyltyramine + H2O
Mass and charge balanced.

The same reaction in each source database:
- Rhea 67200: N-acetyltyramine + H2O = tyramine + acetate
